WDR48 (WD repeat domain 48)
Signalling relations curated in SPIKE. Organism: Homo sapiens.

- Interacts with: HLA-B (Y2H) [PMID 17145710, 17353931]